A compound

Properties:
Formula: C38H69NO13
Exact mass: 747.4769
Mol weight: 747.95

Classification:
Lipids > PK  Polyketides > PK04 Macrolides and lactone polyketides

This compound is Clarithromycin.
KEGG compound C06912
Also called: 6-O-Methylerythromycin; 6-O-Methylerythromycin A

Comment:
Same as: D00276

Cross-references:
CAS: 81103-11-9
PubChem: 9129
ChEBI: 3732
LIPIDMAPS: LMPK04000014
PDB-CCD: CTY[PDBj]
NIKKAJI: J134.033F
